Organism: Desulforapulum autotrophicum (strain ATCC 43914 / DSM 3382 / VKM B-1955 / HRM2) (Desulfobacterium autotrophicum)

Member: Queuine tRNA-ribosyltransferase, gene tgt (HRM2_31390), UniProt C0QKY2, EC 2.4.2.29
  7-aminomethyl-7-carbaguanine + guanosine(34) in tRNA = 7-aminomethyl-7-carbaguanosine(34) in tRNA + guanine [RHEA:24104]
  Cofactors: Zn(2+)
  Evidence for the pathway: by sequence model

Pathway: tRNA-queuosine biosynthesis (trna modification) in Desulforapulum autotrophicum (strain ATCC 43914 / DSM 3382 / VKM B-1955 / HRM2) (Desulfobacterium autotrophicum).
